AP2B1 (adaptor related protein complex 2 subunit beta 1)
Homo sapiens, PhosphoSitePlus regulatory sites

Protein type: Vesicle
UniProt: P63010

Modified sites with a known effect (3):
- S258 phosphorylation: ANSAVVLsAVKVLMK | domain Adaptin_N | function: intracellular localization | note: suppresses its nuclear accumulation | PMID 31492751
- Y277 phosphorylation: LPKDSDYyNMLLKKL | domain Adaptin_N | function: molecular association, regulation; intracellular localization | other binding: DNA (disrupted) | PMID 31492751
- Y737 phosphorylation: THRQGHIyMEMNFTN | domain Alpha_adaptinC2 | function: molecular association, regulation | protein binding: ARRB1 (disrupted); AGTRAP (disrupted) | PMID 17456551
